Complex: H/ACA ribonucleoprotein complex
Species: Rattus norvegicus
Database: CORUM
Description: NAP57, GAR1, NHP2, and NOP10, and a snoRNA were apparently sufficient for site-specific pseudouridylation of synthetic rRNA substrates. Except for physiological concentration of salt, no exogenous factors were required for catalysis. The box H/ACA snoRNPs associated with phosphorylated but not dephosphorylated Nopp140 and were active in rRNA pseudouridylation independently of their Nopp140 association. Since Nhp2 and Nop10 from rat were not available in the UniProt database at the time of annotation, the orthologous proteins from mouse were used.
Functions: cyclic nucleotide metabolic process; rRNA modification; protein binding; nucleolus
Purification: coimmunoprecipitation;  molecular sieving
Reference: PMID 12446766

Subunits (4):
- Dkc1 (dyskerin pseudouridine synthase 1): H/ACA ribonucleoprotein complex subunit 4 
- Gar1 (GAR1 ribonucleoprotein): H/ACA ribonucleoprotein complex subunit 1 
- Nhp2 (NHP2 ribonucleoprotein): H/ACA ribonucleoprotein complex subunit 2
- Nop10 (NOP10 ribonucleoprotein): H/ACA ribonucleoprotein complex subunit 3
